taurine degradation IV

Organisms with evidence: Escherichia coli str. K-12 substr. MG1655
Source: MetaCyc

Identifier: PWY0-981
Pathway class: Taurine Degradation
Expected taxonomic range: Bacteria

Steps:
1. taurine + 2-oxoglutarate + oxygen => H+ + sulfite + 2-aminoacetaldehyde + succinate + CO2 (EC 1.14.11.17; RXN0-299)
   enzyme: α-ketoglutarate-dependent taurine dioxygenase [Escherichia coli], encoded by tauD (b0368); cofactors: Fe2+; activated by L-ascorbate; inhibited by Ni2+, N-oxalylglycine (competitive), Zn2+, EDTA, Co2+, Cu2+; located in cytosol

Genes (1): tauD
